# Slc1a6+Gls2
Organism: Mus musculus

Receptors in cell-cell communication lists:
1. Gria1 (Glutamate receptor 1): listed by CellChatDB v2; Glutamate signalling; non-protein signaling; PMID 24155668, 14612154
2. Gria2 (Glutamate receptor 2): listed by CellChatDB v2; Glutamate signalling; non-protein signaling; PMID 24155668, 14612154
3. Gria3 (Glutamate receptor 3): listed by CellChatDB v2; Glutamate signalling; non-protein signaling; PMID 24155668, 14612154
4. Gria4 (Glutamate receptor 4): listed by CellChatDB v2; Glutamate signalling; non-protein signaling; PMID 24155668, 14612154
5. Grik1 (Glutamate receptor ionotropic, kainate 1): listed by CellChatDB v2; Glutamate signalling; non-protein signaling; PMID 24155668, 14612154
6. Grik1+Grik4: listed by CellChatDB v2; Glutamate signalling; non-protein signaling; PMID 24155668, 31776169, 32594024
7. Grik1+Grik5: listed by CellChatDB v2; Glutamate signalling; non-protein signaling; PMID 24155668, 31776169, 32594024
8. Grik2 (Glutamate receptor ionotropic, kainate 2): listed by CellChatDB v2; Glutamate signalling; non-protein signaling; PMID 24155668, 14612154
9. Grik2+Grik4: listed by CellChatDB v2; Glutamate signalling; non-protein signaling; PMID 24155668, 31776169, 32594024
10. Grik2+Grik5: listed by CellChatDB v2; Glutamate signalling; non-protein signaling; PMID 24155668, 31776169, 32594024
11. Grik3 (Glutamate receptor ionotropic, kainate 3): listed by CellChatDB v2; Glutamate signalling; non-protein signaling; PMID 24155668, 14612154
12. Grik3+Grik4: listed by CellChatDB v2; Glutamate signalling; non-protein signaling; PMID 24155668, 31776169, 32594024
13. Grik3+Grik5: listed by CellChatDB v2; Glutamate signalling; non-protein signaling; PMID 24155668, 31776169, 32594024
14. Grin1+Grin2a: listed by CellChatDB v2; Glutamate signalling; non-protein signaling; PMID 24155668, 31776169, 32594024
15. Grin1+Grin2b: listed by CellChatDB v2; Glutamate signalling; non-protein signaling; PMID 24155668, 31776169, 32594024
16. Grin1+Grin2c: listed by CellChatDB v2; Glutamate signalling; non-protein signaling; PMID 24155668, 31776169, 32594024
17. Grin1+Grin2d: listed by CellChatDB v2; Glutamate signalling; non-protein signaling; PMID 24155668, 31776169, 32594024
18. Grm1 (Metabotropic glutamate receptor 1): listed by CellChatDB v2; Glutamate signalling; non-protein signaling; PMID 24155668, 14612154
19. Grm2 (Metabotropic glutamate receptor 2): listed by CellChatDB v2; Glutamate signalling; non-protein signaling; PMID 24155668, 14612154
20. Grm3 (Metabotropic glutamate receptor 3): listed by CellChatDB v2; Glutamate signalling; non-protein signaling; PMID 24155668, 14612154
21. Grm4 (Metabotropic glutamate receptor 4): listed by CellChatDB v2; Glutamate signalling; non-protein signaling; PMID 24155668, 14612154
22. Grm5 (Metabotropic glutamate receptor 5): listed by CellChatDB v2; Glutamate signalling; non-protein signaling; PMID 24155668, 14612154
23. Grm6 (Metabotropic glutamate receptor 6): listed by CellChatDB v2; Glutamate signalling; non-protein signaling; PMID 24155668, 14612154
24. Grm7 (Metabotropic glutamate receptor 7): listed by CellChatDB v2; Glutamate signalling; non-protein signaling; PMID 24155668, 14612154
25. Grm8 (Metabotropic glutamate receptor 8): listed by CellChatDB v2; Glutamate signalling; non-protein signaling; PMID 24155668, 14612154